Pex16 (MGI:MGI:1338829)
Organism: Mus musculus
Type: Gene Ontology causal activity model

Annotated activities:
- Pex16 acts causally upstream of or within protein import into peroxisome matrix [GO_REF:0000008]
Other statements:
- Pex16 (located in peroxisomal membrane) [GO_REF:0000008]